ModelSEED biochemistry: EC 2.7.1 (part 4 of 6)

694 reactions.

H2O => GLUM
  beta-D-glucosaminide glucosaminohydrolase, rxn06063; EC 2.7.1.59, 3.2.1.14, 3.2.1.165, 4.1.3.3, 4.2.1.66, 5.1.3.8; KEGG R01201, R01206, R01207, R01408, R01410, R01811; MetaCyc ACNEULY-RXN, CYANIDE-HYDRATASE-RXN, N-ACETYLGLUCOSAMINE-KINASE-RXN, RXN-16006; BiGG ACGAMK, ACNML; also called ATP:N-acetyl-D-glucosamine 6-phosphotransferase; Formamide hydro-lyase; N-Acetylneuraminate lyase; N-Acetylneuraminate pyruvate-lyase; not balanced as written (MI:C:-6/H:-12/N:-1/O:-4|CI:-1)
ATP + N-Acetyl-beta-D-glucosamine <=> ADP + H+ + N-Acetyl-D-glucosamine 6-phosphate
  ATP:N-acetyl-D-glucosamine 6-phosphotransferase, rxn15155; EC 2.7.1.59; dG'0 -2.5 +/- 0.6 kcal/mol (eQuilibrator); KEGG R01201; MetaCyc N-ACETYLGLUCOSAMINE-KINASE-RXN; also called 2-acetylamino-2-deoxy-D-glucose kinase; ATP:2-acetylamino-2-deoxy-D-glucose 6-phosphotransferase; N-acetylglucosamine kinase; acetylaminodeoxyglucokinase
ATP + N-Acetyl-D-mannosamine <=> ADP + H+ + N-Acetylmannosamine 6-phosphate
  ATP:N-acyl-D-mannosamine 6-phosphotransferase, rxn01951; EC 2.7.1.60; KEGG R02705; MetaCyc NANK-RXN; BiGG AMANK; also called N-acetyl-D-mannosamine kinase
ATP + N-Acyl-D-mannosamine <=> ADP + H+ + N-Acyl-D-mannosamine 6-phosphate
  ATP:N-acyl-D-mannosamine 6-phosphotransferase, rxn06206; EC 2.7.1.60; KEGG R02650
ATP + CPD-1109 <=> ADP + H+ + CPD-841
  N-acyl-D-mannosamine kinase, rxn20233; EC 2.7.1.60; MetaCyc N-ACYLMANNOSAMINE-KINASE-RXN; also called ATP:N-acetylmannosamine 6-phosphotransferase; ATP:N-acyl-D-mannosamine 6-phosphotransferase; N-acetylmannosamine kinase; N-acylmannosamine kinase
ATP + N-acetyl-beta-D-mannosamine <=> ADP + H+ + N-Acetylmannosamine 6-phosphate
  NANK-RXN.c, rxn20272; EC 2.7.1.60; dG'0 -1.9 +/- 0.8 kcal/mol (eQuilibrator); MetaCyc NANK-RXN
D-Hexose + Acyl phosphate <=> Acid + D-Hexose phosphate
  Acyl-phosphate:D-hexose phosphotransferase, rxn06504; EC 2.7.1.61; not balanced as written (CPDFORMERROR)
D-Hexose + Acyl phosphate <=> Carboxylic acid + D-Hexose phosphate
  Acyl-phosphate:D-hexose phosphotransferase, rxn11576; EC 2.7.1.61; KEGG R03841; not balanced as written (CPDFORMERROR)
D-Glucose + Acyl phosphate <=> Carboxylic acid + D-glucose-6-phosphate
  acyl-phosphate:D-glucose phosphotransferase, rxn11913; EC 2.7.1.61; KEGG R08404
D-Mannose + Acyl phosphate <=> Carboxylic acid + D-mannose-6-phosphate
  acyl-phosphate:D-mannose phosphotransferase, rxn11914; EC 2.7.1.61; KEGG R08405
D-Fructose + Acyl phosphate <=> Carboxylic acid + D-fructose-6-phosphate
  acyl-phosphate:D-fructose phosphotransferase, rxn11915; EC 2.7.1.61; KEGG R08406
D-Fructose + Acyl phosphate <=> Carboxylic acid + D-fructose-1-phosphate
  acyl-phosphate:D-fructose phosphotransferase, rxn11916; EC 2.7.1.61; KEGG R08407
Acyl phosphate + alpha-D-Glucose <=> Carboxylic acid + alpha-D-Glucose 6-phosphate
  acyl-phosphate:D-glucose phosphotransferase, rxn15729; EC 2.7.1.61; KEGG R08404
beta-D-Glucose + Acyl phosphate <=> Carboxylic acid + beta-D-Glucose 6-phosphate
  acyl-phosphate:D-glucose phosphotransferase, rxn15730; EC 2.7.1.61; KEGG R08404
Acyl phosphate + alpha-D-Mannose <=> Carboxylic acid + D-mannose-6-phosphate
  acyl-phosphate:D-mannose phosphotransferase, rxn15731; EC 2.7.1.61; KEGG R08405
beta-D-Mannose + Acyl phosphate <=> Carboxylic acid + D-mannose-6-phosphate
  acyl-phosphate:D-mannose phosphotransferase, rxn15732; EC 2.7.1.61; KEGG R08405
D-Fructose + Acyl phosphate <=> Carboxylic acid + beta-D-Fructose 6-phosphate
  acyl-phosphate:D-fructose phosphotransferase, rxn15733; EC 2.7.1.61; KEGG R08406
Acyl-Phosphates + D-Hexoses <=> Carboxylates + D-Hexose-Phosphate
  acyl-phosphate-hexose phosphotransferase, rxn17674; EC 2.7.1.61; MetaCyc 2.7.1.61-RXN; also called acyl-phosphate:D-hexose phosphotransferase; hexose phosphate:hexose phosphotransferase; not balanced as written (CPDFORMERROR)
Hexose + Phosphoramidate <=> NH3 + alpha-D-Hexose 1-phosphate
  phosphoramidate:hexose 1-phosphotransferase, rxn02255; EC 2.7.1.62; KEGG R03148
D-Glucose + Phosphoramidate => NH3 + Glucose-1-phosphate
  phosphoramidate:hexose 1-phosphotransferase, rxn12157; EC 2.7.1.62; KEGG R08514
beta-D-Glucose + Phosphoramidate => NH3 + Glucose-1-phosphate
  phosphoramidate:hexose 1-phosphotransferase, rxn15740; EC 2.7.1.62; KEGG R08514
Phosphoramidate + alpha-D-Glucose => NH3 + Glucose-1-phosphate
  phosphoramidate:hexose 1-phosphotransferase, rxn15741; EC 2.7.1.62; KEGG R08514
Phosphoramidate + Hexoses => NH3 + Alpha-Hexose-1-Phosphates
  phosphoramidate:hexose 1-phosphotransferase, rxn17675; EC 2.7.1.62; MetaCyc 2.7.1.62-RXN; also called phosphoramidate-hexose phosphotransferase; phosphoramidate-hexose transphosphorylase; phosphoramidate:D-hexose 1-phosphotransferase; phosphoramidic-hexose transphosphorylase
Phosphoramidate + D-Hexoses => NH3 + Alpha-Hexose-1-Phosphates
  unnamed reaction, rxn40725; EC 2.7.1.62; MetaCyc 2.7.1.62-RXN
D-Glucose => D-glucose-6-phosphate
  Polyphosphate:D-glucose 6-phosphotransferase, rxn06118; EC 2.7.1.63; dG'0 -212.9 +/- 1.5 kcal/mol (dGPredictor); KEGG R02185; MetaCyc 2.7.1.63-RXN; Rhea 22036, 22037, 22038, 22039; not balanced as written (MI:H:-1/O:3/P:1|CI:-2)
beta-D-Glucose => beta-D-Glucose 6-phosphate
  Polyphosphate:D-glucose 6-phosphotransferase, rxn06120; EC 2.7.1.63; dG'0 -212.9 +/- 1.5 kcal/mol (dGPredictor); KEGG R02187; MetaCyc 2.7.1.63-RXN; also called polyphosphate glucokinase; polyphosphate-D-(+)-glucose-6-phosphotransferase; polyphosphate-glucose 6-phosphotransferase; polyphosphate-glucose phosphotransferase; not balanced as written (MI:H:-1/O:3/P:1|CI:-2)
alpha-D-Glucose => alpha-D-Glucose 6-phosphate
  Polyphosphate:D-glucose 6-phosphotransferase, rxn15314; EC 2.7.1.63; dG'0 -212.9 +/- 1.5 kcal/mol (dGPredictor); KEGG R02189; not balanced as written (MI:H:-1/O:3/P:1|CI:-2)
ATP + L-Inositol <=> ADP + H+ + Inositol 1-phosphate
  ATP:myo-inositol 1-phosphotransferase, rxn00878; EC 2.7.1.64; dG'0 -1.3 +/- 0.4 kcal/mol (eQuilibrator); KEGG R01182
ATP + L-Inositol <=> ADP + H+ + Inositol 3-phosphate
  ATP:1D-myo-inositol 3-phosphotransferase, rxn05038; EC 2.7.1.64; dG'0 -1.3 +/- 0.4 kcal/mol (eQuilibrator); KEGG R07279; MetaCyc MYO-INOSITOL-1-KINASE-RXN; Rhea 21804, 21805, 21806, 21807; also called ATP:1L-myo-inositol 1-phosphotransferase; ATP:myo-inositol 1-phosphotransferase; Myo-inositol 1-kinase; inositol 3-kinase
ATP + L-Inositol <=> ADP + H+ + Inositol 3-phosphate
  Myo-inositol 1-kinase, rxn32776; EC 2.7.1.64; dG'0 -1.3 +/- 0.4 kcal/mol (eQuilibrator); KEGG R07279; MetaCyc MYO-INOSITOL-1-KINASE-RXN; Rhea 21804, 21805, 21806, 21807; also called ATP:1D-myo-inositol 3-phosphotransferase; ATP:1L-myo-inositol 1-phosphotransferase; ATP:myo-inositol 1-phosphotransferase; inositol 3-kinase; obsolete duplicate of rxn05038
ATP + scyllo-Inosamine <=> ADP + H+ + 1-Amino-1-deoxy-scyllo-inositol 4-phosphate
  ATP:1-amino-1-deoxy-scyllo-inositol 4-phosphotransferase, rxn02426; EC 2.7.1.65; dG'0 -0.4 +/- 0.4 kcal/mol (eQuilibrator); KEGG R03384; MetaCyc SCYLLO-INOSAMINE-KINASE-RXN; Rhea 18605, 18606, 18607, 18608; also called ATP:inosamine phosphotransferase; scyllo-inosamine 4-kinase; scyllo-inosamine kinase; scyllo-inosamine kinase (phosphorylating)
ATP + Undecaprenol => ADP + H+ + Undecaprenylphosphate
  ATP:undecaprenol phosphotransferase, rxn03900; EC 2.7.1.66; KEGG R05626; MetaCyc UNDECAPRENOL-KINASE-RXN; BiGG UDCPK; also called C55-isoprenoid alcohol kinase; C55-isoprenoid alcohol phosphokinase; C55-isoprenyl alcohol phosphokinase; isoprenoid alcohol kinase; not balanced as written (MI:C:-1/H:-2/O:1)
ATP + di-trans,poly-cis-Undecaprenol <=> ADP + H+ + di-trans,poly-cis-Undecaprenyl phosphate
  ATP:undecaprenol phosphotransferase, rxn39509; EC 2.7.1.66; dG'0 -2.7 +/- 0.4 kcal/mol (eQuilibrator); KEGG R05626; MetaCyc UNDECAPRENOL-KINASE-RXN; Rhea 28122, 28123, 28124, 28125
ATP + 1-Phosphatidyl-myo-inositol <=> ADP + H+ + Phosphatidylinositol 4-phosphate
  ATP:1-Phosphatidyl-1D-myo-inositol 4-phosphotransferase, rxn06365; EC 2.7.1.67; KEGG R03361; BiGG LSB6, PIK1, STT4; also called Phosphatidylinositol 4-kinase LSB6
ATP + L-1-phosphatidyl-inositols <=> ADP + H+ + CPD-1108
  type II phosphatidylinositol kinase, rxn16850; EC 2.7.1.67; MetaCyc 1-PHOSPHATIDYLINOSITOL-KINASE-RXN; also called 1-phosphatidylinositol 4-kinase; ATP:1-phosphatidyl-1D-myo-inositol 4-phosphotransferase; PI 4-kinase; PI kinase
ATP + L-1-phosphatidyl-inositols <=> ADP + H+ + CPD-1108
  type II phosphatidylinositol kinase, rxn16851; EC 2.7.1.67; MetaCyc 1-PHOSPHATIDYLINOSITOL-KINASE-RXN; also called 1-phosphatidylinositol 4-kinase; ATP:1-phosphatidyl-1D-myo-inositol 4-phosphotransferase; PI 4-kinase; PI kinase; obsolete duplicate of rxn16850, rxn16852, rxn16853, rxn27453
ATP + L-1-phosphatidyl-inositols <=> ADP + H+ + CPD-1108
  type II phosphatidylinositol kinase, rxn16852; EC 2.7.1.67; MetaCyc 1-PHOSPHATIDYLINOSITOL-KINASE-RXN; also called 1-phosphatidylinositol 4-kinase; ATP:1-phosphatidyl-1D-myo-inositol 4-phosphotransferase; PI 4-kinase; PI kinase; obsolete duplicate of rxn16850, rxn16851, rxn16853, rxn27453
ATP + L-1-phosphatidyl-inositols <=> ADP + H+ + CPD-1108
  type II phosphatidylinositol kinase, rxn16853; EC 2.7.1.67; MetaCyc 1-PHOSPHATIDYLINOSITOL-KINASE-RXN; also called 1-phosphatidylinositol 4-kinase; ATP:1-phosphatidyl-1D-myo-inositol 4-phosphotransferase; PI 4-kinase; PI kinase; obsolete duplicate of rxn16850, rxn16851, rxn16852, rxn27453
ATP + L-1-phosphatidyl-inositols <=> ADP + H+ + CPD-1108
  1-phosphatidylinositol 4-kinase, rxn27453; EC 2.7.1.67; MetaCyc 1-PHOSPHATIDYLINOSITOL-KINASE-RXN; also called ATP:1-phosphatidyl-1D-myo-inositol 4-phosphotransferase; PI 4-kinase; PI kinase; PI4-kinase; obsolete duplicate of rxn16850, rxn16851, rxn16852, rxn16853
ATP + Phosphatidylinositol 4-phosphate <=> ADP + H+ + Phosphatidylinositol-4,5-bisphosphate
  ATP:1-phosphatidyl-1D-myo-inositol-4-phosphate 5-phosphotransferase, rxn06389; EC 2.7.1.68; KEGG R03469; BiGG MSS4; Rhea 14425, 14426, 14427, 14428; also called 1-phosphatidylinositol-4-phosphate kinase; Probable phosphatidylinositol-4-phosphate 5-kinase MSS4
ATP + CPD-1108 <=> ADP + H+ + PHOSPHATIDYL-MYO-INOSITOL-45-BISPHOSPHA
  1-phosphatidylinositol-4-phosphate 5-kinase, rxn17676; EC 2.7.1.68; MetaCyc 2.7.1.68-RXN; also called ATP:1-phosphatidyl-1D-myo-inositol-4-phosphate 5-phosphotransferase; PIP kinase; diphosphoinositide kinase; phosphatidylinositol 4-phosphate kinase
ATP + Phosphatidylinositol 4-phosphate <=> ADP + H+ + Phosphatidylinositol-4,5-bisphosphate
  1-phosphatidylinositol-4-phosphate kinase, rxn32723; EC 2.7.1.68; KEGG R03469; BiGG MSS4; Rhea 14425, 14426, 14427, 14428; also called ATP:1-phosphatidyl-1D-myo-inositol-4-phosphate 5-phosphotransferase; Probable phosphatidylinositol-4-phosphate 5-kinase MSS4; obsolete duplicate of rxn06389, rxn32724
ATP + Phosphatidylinositol 4-phosphate <=> ADP + H+ + Phosphatidylinositol-4,5-bisphosphate
  1-phosphatidylinositol-4-phosphate kinase, rxn32724; EC 2.7.1.68; KEGG R03469; BiGG MSS4; Rhea 14425, 14426, 14427, 14428; also called ATP:1-phosphatidyl-1D-myo-inositol-4-phosphate 5-phosphotransferase; Probable phosphatidylinositol-4-phosphate 5-kinase MSS4; obsolete duplicate of rxn06389, rxn32723
Sucrose + Protein N-pros-phosphohistidine <=> 6-Phosphosucrose + Protein histidine
  protein-Npi-phospho-L-histidine:sugar phosphotransferase, rxn05899; EC 2.7.1.69; KEGG R00811, R06212
D-Mannose + Protein N-pros-phosphohistidine <=> D-mannose-6-phosphate + Protein histidine
  Protein-N(pai)-phosphohistidine:sugar N(pai)-phosphotransferase, rxn06201; EC 2.7.1.69; KEGG R02630; also called protein-N(pi)-phosphohistidine:D-mannose 6-phosphotransferase
GLUM + Protein N-pros-phosphohistidine <=> D-Glucosamine phosphate + Protein histidine
  Protein-N(pai)-phosphohistidine:sugar N(pai)-phosphotransferase, rxn06202; EC 2.7.1.69; KEGG R02631; also called protein-N(pi)-phosphohistidine:D-glucosamine 6-phosphotransferase
D-Mannitol + Protein N-pros-phosphohistidine <=> Protein histidine + D-mannitol, 1-(dihydrogenphosphate)
  Protein-N(pai)-phosphohistidine:sugar N(pai)-phosphotransferase, rxn06224; EC 2.7.1.69; KEGG R02704; also called protein-N(pi)-phosphohistidine:mannitol 1-phosphotransferase
D-Glucose + Protein N-pros-phosphohistidine <=> D-glucose-6-phosphate + Protein histidine
  Protein-N(pai)-phosphohistidine:sugar N(pai)-phosphotransferase, rxn06231; EC 2.7.1.69; KEGG R02738
TRHL + Alkylphosphonate <=> Trehalose 6-phosphate
  rxn06241, rxn06241; EC 2.7.1.69; not balanced as written (MI:H:-2/O:-1/R:-1|CI:-1)
Protein N-pros-phosphohistidine + Sugar <=> Protein histidine + Sugar phosphate
  Protein-N(pai)-phosphohistidine:sugar N(pai)-phosphotransferase, rxn06305; EC 2.7.1.69; KEGG R03076; also called protein-N(pi)-phosphohistidine:sugar phosphotransferase; not balanced as written (CPDFORMERROR)
D-Fructose + Protein N-pros-phosphohistidine <=> D-fructose-1-phosphate + Protein histidine
  Protein-N(pai)-phosphohistidine:sugar N(pai)-phosphotransferase, rxn06348; EC 2.7.1.69; KEGG R03232; also called protein-N(pi)-phosphohistidine:D-fructose 1-phosphotransferase
L-Sorbose + Protein N-pros-phosphohistidine <=> L-Sorbose 1P + Protein histidine
  Protein-N(pai)-phosphohistidine:sugar N(pai)-phosphotransferase, rxn06578; EC 2.7.1.69; KEGG R04076; also called protein-N(pi)-phosphohistidine:L-sorbose 1-phosphotransferase
Maltose + Protein N-pros-phosphohistidine <=> maltose-6-phosphate + Protein histidine
  Protein-N(pai)-phosphohistidine:sugar N(pai)-phosphotransferase, rxn06592; EC 2.7.1.69; KEGG R04111, R06236; also called protein-N(pi)-phosphohistidine:maltose 6'-phosphotransferase
LACT + Protein N-pros-phosphohistidine <=> Lactose-6-phosphate + Protein histidine
  Protein-N(pai)-phosphohistidine:sugar N(pai)-phosphotransferase, rxn06677; EC 2.7.1.69; KEGG R04393, R06237; also called protein-N(pi)-phosphohistidine:lactose 6-phosphotransferase
Salicin + Protein N-pros-phosphohistidine <=> Salicin-6P + Protein histidine
  Protein-N(pai)-phosphohistidine:sugar N(pai)-phosphotransferase, rxn06678; EC 2.7.1.69; KEGG R04394; also called protein-N(pi)-phosphohistidine:salicin 6-phosphotransferase
Ursin + Protein N-pros-phosphohistidine <=> Arbutin-6P + Protein histidine
  Protein-N(pai)-phosphohistidine:sugar N(pai)-phosphotransferase, rxn06860; EC 2.7.1.69; KEGG R05132; also called protein-N(pi)-phosphohistidine:arbutin 6-phosphotransferase
N-Acetyl-D-glucosamine + Protein N-pros-phosphohistidine <=> N-Acetyl-D-glucosamine 6-phosphate + Protein histidine
  Protein-N(pai)-phosphohistidine:sugar N(pai)-phosphotransferase, rxn06883; EC 2.7.1.69; KEGG R05199; also called protein-N(pi)-phosphohistidine:N-acetyl-D-glucosamine 6-phosphotransferase
Dulcose + Protein N-pros-phosphohistidine <=> Galactitol 1-phosphate + Protein histidine
  Protein-N(pai)-phosphohistidine:sugar N(pai)-phosphotransferase, rxn06934; EC 2.7.1.69; KEGG R05570; also called protein-N(pi)-phosphohistidine:galactitol 1-phosphotransferase
Sorbitol + Protein N-pros-phosphohistidine <=> D-glucitol 6-phosphate + Protein histidine
  Protein-N(pai)-phosphohistidine:sugar N(pai)-phosphotransferase, rxn06983; EC 2.7.1.69; KEGG R05820; also called protein-N(pi)-phosphohistidine:D-sorbitol 6-phosphotransferase
Protein N-pros-phosphohistidine <=> Protein histidine
  rxn07075, rxn07075; EC 2.7.1.69; not balanced as written (MI:H:1/O:-3/P:-1|CI:2)
L-Ascorbate + Protein N-pros-phosphohistidine <=> Protein histidine + L-Ascorbate 6-phosphate
  R07671, rxn07486; EC 2.7.1.69; KEGG R07671
N-Acetyl-D-chondrosamine + Protein N-pros-phosphohistidine <=> N-Acetyl-D-galactosamine 6-phosphate + Protein histidine
  Protein-N(pai)-phosphohistidine:N-Acetyl-D-galactosamine N(pai)-phosphotransferase, rxn11878; EC 2.7.1.69; KEGG R08366; also called N(pai)-phosphotransferase; Protein-N(pai)-phosphohistidine:N-Acetyl-D-galactosamine; protein-N(pi)-phosphohistidine:N-acetyl-D-galactosamine 6-phosphotransferase
D-Chondrosamine + Protein N-pros-phosphohistidine <=> D-Galactosamine 6-phosphate + Protein histidine
  Protein-N(pai)-phosphohistidine:D-Galactosamine N(pai)-phosphotransferase, rxn11879; EC 2.7.1.69; KEGG R08367; also called N(pai)-phosphotransferase; Protein-N(pai)-phosphohistidine:D-Galactosamine; protein-N(pi)-phosphohistidine:D-galactosamine 6-phosphotransferase
TRHL + Protein N-pros-phosphohistidine <=> Trehalose 6-phosphate + Protein histidine
  R02780, rxn11965; EC 2.7.1.69; KEGG R02780, R06229
N-Acetylmuramate + Protein N-pros-phosphohistidine <=> Protein histidine + MurNAc 6-phosphate
  Protein-N(pai)-phosphohistidine:sugar N(pai)-phosphotransferase, rxn14191; EC 2.7.1.69; KEGG R08559; also called protein-N(pi)-phosphohistidine:N-acetylmuramate 6-phosphotransferase
Protein N-pros-phosphohistidine + alpha-D-Mannose <=> D-mannose-6-phosphate + Protein histidine
  Protein-N(pai)-phosphohistidine:sugar N(pai)-phosphotransferase, rxn15350; EC 2.7.1.69; KEGG R02630
beta-D-Mannose + Protein N-pros-phosphohistidine <=> D-mannose-6-phosphate + Protein histidine
  Protein-N(pai)-phosphohistidine:sugar N(pai)-phosphotransferase, rxn15351; EC 2.7.1.69; KEGG R02630
beta-D-Glucosamine + Protein N-pros-phosphohistidine <=> D-Glucosamine phosphate + Protein histidine
  Protein-N(pai)-phosphohistidine:sugar N(pai)-phosphotransferase, rxn15352; EC 2.7.1.69; KEGG R02631
Protein N-pros-phosphohistidine + alpha-D-Glucose <=> Protein histidine + alpha-D-Glucose 6-phosphate
  Protein-N(pai)-phosphohistidine:sugar N(pai)-phosphotransferase, rxn15363; EC 2.7.1.69; KEGG R02738
alpha-Maltose + Protein N-pros-phosphohistidine <=> maltose-6-phosphate + Protein histidine
  Protein-N(pai)-phosphohistidine:sugar N(pai)-phosphotransferase, rxn15448; EC 2.7.1.69; KEGG R04111
Maltose + Protein N-pros-phosphohistidine <=> maltose-6-phosphate + Protein histidine
  Protein-N(pai)-phosphohistidine:sugar N(pai)-phosphotransferase, rxn15449; EC 2.7.1.69; KEGG R04111, R06236; also called protein-N(pi)-phosphohistidine:maltose 6'-phosphotransferase; obsolete duplicate of rxn06592
beta-Lactose + Protein N-pros-phosphohistidine <=> Lactose-6-phosphate + Protein histidine
  Protein-N(pai)-phosphohistidine:sugar N(pai)-phosphotransferase, rxn15459; EC 2.7.1.69; KEGG R04393
N-Acetyl-beta-D-glucosamine + Protein N-pros-phosphohistidine <=> N-Acetyl-D-glucosamine 6-phosphate + Protein histidine
  Protein-N(pai)-phosphohistidine:sugar N(pai)-phosphotransferase, rxn15535; EC 2.7.1.69; KEGG R05199
Sucrose + Protein N-pros-phosphohistidine <=> 6-Phosphosucrose + Protein histidine
  R06212, rxn15604; EC 2.7.1.69; KEGG R00811, R06212; also called protein-Npi-phospho-L-histidine:sugar phosphotransferase; obsolete duplicate of rxn05899
N-Acetyl-beta-D-galactosamine + Protein N-pros-phosphohistidine <=> N-Acetyl-D-galactosamine 6-phosphate + Protein histidine
  Protein-N(pai)-phosphohistidine:N-Acetyl-D-galactosamine N(pai)-phosphotransferase, rxn15728; EC 2.7.1.69; KEGG R08366
N-Acetylmuramate + Protein N-pros-phosphohistidine <=> Protein histidine + N-Acetyl-beta-muramate 6-phosphate
  Protein-N(pai)-phosphohistidine:sugar N(pai)-phosphotransferase, rxn15746; EC 2.7.1.69; KEGG R08559
L-Fucose + Protein N-pros-phosphohistidine <=> L-Fucose 1-phosphate + Protein histidine
  R08860, rxn15825; EC 2.7.1.69; KEGG R08860
Protein-3-phospho-L-histidines + Sugar <=> Protein-Histidines + Sugar-Phosphate
  protein-Npi-phospho-L-histidine:sugar Npi-phosphotransferase, rxn17677; EC 2.7.1.69; MetaCyc 2.7.1.69-RXN; also called PEP-dependent phosphotransferase enzyme II; PEP-sugar phosphotransferase enzyme II; PTS permease; enzyme IIl4ac; not balanced as written (CPDFORMERROR)
H+ + D-Fructose + Protein-3-phospho-L-histidines <=> D-fructose-1-phosphate + Protein-Histidines
  transport of fructose by PTS, rxn19734; EC 2.7.1.69; MetaCyc FRUCTOSEPHOSPHO-RXN; also called Protein-Npi-phosphohistidine-sugar phosphotransferase; enzyme II of the phosphotransferase system
H+ + LACT + Protein-3-phospho-L-histidines <=> Lactose-6-phosphate + Protein-Histidines
  Protein-N(PI)-phosphohistidine-sugar phosphotransferase, rxn20022; EC 2.7.1.69; MetaCyc LACTOSEPHOSPHO-RXN; also called Enzyme II of the phosphotransferase system
H+ [inside] + Sucrose [inside] + Protein-3-phospho-L-histidines [outside] <=> 6-Phosphosucrose [outside] + Protein-Histidines [outside]
  protein-Npi-phosphohistidine-sucrose phosphotransferase, rxn27257; EC 2.7.1.69; MetaCyc SUCROSEPHOSPHO-RXN; also called sucrose transport
ATP + Shikimate <=> ADP + H+ + 3-phosphoshikimate
  ATP:shikimate 3-phosphotransferase, rxn01739; EC 2.7.1.71; dG'0 -7.7 +/- 0.7 kcal/mol (eQuilibrator); KEGG R02412; MetaCyc SHIKIMATE-KINASE-RXN; BiGG ARO1_4, SHKK; Rhea 13121, 13122, 13123, 13124; also called Shikimate kinase; shikimate kinase; shikimate kinase (phosphorylating); shikimate kinase II
ATP + Shikimate <=> ADP + H+ + 3-phosphoshikimate
  SHIKIMATE-KINASE-RXN.d, rxn32794; EC 2.7.1.71; dG'0 -7.7 +/- 0.7 kcal/mol (eQuilibrator); KEGG R02412; MetaCyc SHIKIMATE-KINASE-RXN; BiGG ARO1_4, SHKK; Rhea 13121, 13122, 13123, 13124; also called ATP:shikimate 3-phosphotransferase; Shikimate kinase; shikimate kinase; shikimate kinase (phosphorylating); obsolete duplicate of rxn01739, rxn38708, rxn38709, rxn38710
ATP + Shikimate <=> ADP + H+ + 3-phosphoshikimate
  SHIKIMATE-KINASE-RXN.e, rxn38708; EC 2.7.1.71; dG'0 -7.7 +/- 0.7 kcal/mol (eQuilibrator); KEGG R02412; MetaCyc SHIKIMATE-KINASE-RXN; BiGG ARO1_4, SHKK; Rhea 13121, 13122, 13123, 13124; also called ATP:shikimate 3-phosphotransferase; Shikimate kinase; shikimate kinase; shikimate kinase (phosphorylating); obsolete duplicate of rxn01739, rxn32794, rxn38709, rxn38710
ATP + Shikimate <=> ADP + H+ + 3-phosphoshikimate
  SHIKIMATE-KINASE-RXN.n, rxn38709; EC 2.7.1.71; dG'0 -7.7 +/- 0.7 kcal/mol (eQuilibrator); KEGG R02412; MetaCyc SHIKIMATE-KINASE-RXN; BiGG ARO1_4, SHKK; Rhea 13121, 13122, 13123, 13124; also called ATP:shikimate 3-phosphotransferase; Shikimate kinase; shikimate kinase; shikimate kinase (phosphorylating); obsolete duplicate of rxn01739, rxn32794, rxn38708, rxn38710
ATP + Shikimate <=> ADP + H+ + 3-phosphoshikimate
  SHIKIMATE-KINASE-RXN.w, rxn38710; EC 2.7.1.71; dG'0 -7.7 +/- 0.7 kcal/mol (eQuilibrator); KEGG R02412; MetaCyc SHIKIMATE-KINASE-RXN; BiGG ARO1_4, SHKK; Rhea 13121, 13122, 13123, 13124; also called ATP:shikimate 3-phosphotransferase; Shikimate kinase; shikimate kinase; shikimate kinase (phosphorylating); obsolete duplicate of rxn01739, rxn32794, rxn38708, rxn38709
ATP + Streptomycin <=> ADP + H+ + Streptomycin 6-phosphate
  ATP:streptomycin 6-phosphotransferase, rxn01593; EC 2.7.1.72; dG'0 1.1 +/- 0.4 kcal/mol (eQuilibrator); KEGG R02225; MetaCyc STREPTOMYCIN-6-KINASE-RXN; Rhea 22268, 22269, 22270, 22271; also called SM 6-kinase; streptidine kinase; streptidine kinase (phosphorylating); streptomycin 6-O-phosphotransferase
ATP + Inosine <=> ADP + H+ + IMP
  ATP:inosine 5'-phosphotransferase, rxn00835; EC 2.7.1.73; dG'0 -5.1 +/- 0.5 kcal/mol (eQuilibrator); KEGG R01131; MetaCyc INOSINEKIN-RXN; BiGG INSK, U20; Rhea 21140, 21141, 21142, 21143; also called Inosine kinase; inosine kinase; inosine kinase (phosphorylating); inosine-guanosine kinase
ATP + Guanosine <=> ADP + H+ + GMP
  ATP:guanosine 5'-phosphotransferase, rxn00914; EC 2.7.1.73; KEGG R01228; MetaCyc GUANOSINEKIN-RXN; BiGG GSNK, U21; Rhea 27710, 27711, 27712, 27713; also called guanosine kinase
ATP + Guanosine <=> ADP + H+ + GMP
  GUANOSINEKIN-RXN.m, rxn19878; EC 2.7.1.73; KEGG R01228; MetaCyc GUANOSINEKIN-RXN; BiGG GSNK, U21; Rhea 27710, 27711, 27712, 27713; also called ATP:guanosine 5'-phosphotransferase; guanosine kinase; obsolete duplicate of rxn00914
ATP + Inosine <=> ADP + H+ + IMP
  inosine kinase (phosphorylating), rxn19933; EC 2.7.1.73; dG'0 -5.1 +/- 0.5 kcal/mol (eQuilibrator); KEGG R01131; MetaCyc INOSINEKIN-RXN; BiGG INSK, U20; Rhea 21140, 21141, 21142, 21143; also called ATP:inosine 5'-phosphotransferase; Inosine kinase; inosine kinase; inosine-guanosine kinase; obsolete duplicate of rxn00835, rxn32620, rxn32622, rxn32633
ATP + Inosine <=> ADP + H+ + IMP
  Inosine kinase, rxn32620; EC 2.7.1.73; dG'0 -5.1 +/- 0.5 kcal/mol (eQuilibrator); KEGG R01131; MetaCyc INOSINEKIN-RXN; BiGG INSK, U20; Rhea 21140, 21141, 21142, 21143; also called ATP:inosine 5'-phosphotransferase; inosine kinase (phosphorylating); inosine-guanosine kinase; insosine kinase; obsolete duplicate of rxn00835, rxn19933, rxn32622, rxn32633
ATP + Inosine <=> ADP + H+ + IMP
  Inosine kinase, rxn32622; EC 2.7.1.73; dG'0 -5.1 +/- 0.5 kcal/mol (eQuilibrator); KEGG R01131; MetaCyc INOSINEKIN-RXN; BiGG INSK, U20; Rhea 21140, 21141, 21142, 21143; also called ATP:inosine 5'-phosphotransferase; inosine kinase (phosphorylating); inosine-guanosine kinase; insosine kinase; obsolete duplicate of rxn00835, rxn19933, rxn32620, rxn32633
ATP + Inosine <=> ADP + H+ + IMP
  Inosine kinase, rxn32633; EC 2.7.1.73; dG'0 -5.1 +/- 0.5 kcal/mol (eQuilibrator); KEGG R01131; MetaCyc INOSINEKIN-RXN; BiGG INSK, U20; Rhea 21140, 21141, 21142, 21143; also called ATP:inosine 5'-phosphotransferase; inosine kinase (phosphorylating); inosine-guanosine kinase; insosine kinase; obsolete duplicate of rxn00835, rxn19933, rxn32620, rxn32622
NTP + Deoxycytidine <=> H+ + dCMP + NDP
  NTP:deoxycitidine 5'-phosphotransferase, rxn01668; EC 2.7.1.74; KEGG R02321; Rhea 20061, 20062, 20063, 20064
Deoxycytidine + Nucleoside-Triphosphates <=> H+ + dCMP + Nucleoside-Diphosphates
  Ara-C kinase, rxn19454; EC 2.7.1.74; MetaCyc DEOXYCYTIDINE-KINASE-RXN; also called 2'-deoxycytidine kinase; NTP:deoxycytidine 5'-phosphotransferase; arabinofuranosylcytosine kinase; deoxycytidine kinase
CTP + Deoxycytidine <=> H+ + CDP + dCMP
  Ara-C kinase, rxn36681; EC 2.7.1.74; dG'0 -3.0 +/- 0.8 kcal/mol (eQuilibrator); MetaCyc DEOXYCYTIDINE-KINASE-RXN; also called 2'-deoxycytidine kinase; NTP:deoxycytidine 5'-phosphotransferase; arabinofuranosylcytosine kinase; deoxycytidine kinase
dATP + Deoxycytidine <=> H+ + dADP + dCMP
  Ara-C kinase, rxn36682; EC 2.7.1.74; dG'0 -3.2 +/- 0.5 kcal/mol (eQuilibrator); MetaCyc DEOXYCYTIDINE-KINASE-RXN; also called 2'-deoxycytidine kinase; NTP:deoxycytidine 5'-phosphotransferase; arabinofuranosylcytosine kinase; deoxycytidine kinase
dCTP + Deoxycytidine <=> H+ + dCMP + dCDP
  Ara-C kinase, rxn36683; EC 2.7.1.74; MetaCyc DEOXYCYTIDINE-KINASE-RXN; also called 2'-deoxycytidine kinase; NTP:deoxycytidine 5'-phosphotransferase; arabinofuranosylcytosine kinase; deoxycytidine kinase
dGTP + Deoxycytidine <=> H+ + dCMP + dGDP
  Ara-C kinase, rxn36684; EC 2.7.1.74; MetaCyc DEOXYCYTIDINE-KINASE-RXN; also called 2'-deoxycytidine kinase; NTP:deoxycytidine 5'-phosphotransferase; arabinofuranosylcytosine kinase; deoxycytidine kinase
dUTP + Deoxycytidine <=> H+ + dCMP + dUDP
  Ara-C kinase, rxn36685; EC 2.7.1.74; dG'0 -3.1 +/- 0.4 kcal/mol (eQuilibrator); MetaCyc DEOXYCYTIDINE-KINASE-RXN; also called 2'-deoxycytidine kinase; NTP:deoxycytidine 5'-phosphotransferase; arabinofuranosylcytosine kinase; deoxycytidine kinase
GTP + Deoxycytidine <=> GDP + H+ + dCMP
  Ara-C kinase, rxn36686; EC 2.7.1.74; dG'0 0.1 +/- 0.7 kcal/mol (eQuilibrator); MetaCyc DEOXYCYTIDINE-KINASE-RXN; also called 2'-deoxycytidine kinase; NTP:deoxycytidine 5'-phosphotransferase; arabinofuranosylcytosine kinase; deoxycytidine kinase
ITP + Deoxycytidine <=> H+ + IDP + dCMP
  Ara-C kinase, rxn36687; EC 2.7.1.74; dG'0 -0.9 +/- 0.7 kcal/mol (eQuilibrator); MetaCyc DEOXYCYTIDINE-KINASE-RXN; also called 2'-deoxycytidine kinase; NTP:deoxycytidine 5'-phosphotransferase; arabinofuranosylcytosine kinase; deoxycytidine kinase
TTP + Deoxycytidine <=> H+ + dCMP + dTDP
  Ara-C kinase, rxn36688; EC 2.7.1.74; MetaCyc DEOXYCYTIDINE-KINASE-RXN; also called 2'-deoxycytidine kinase; NTP:deoxycytidine 5'-phosphotransferase; arabinofuranosylcytosine kinase; deoxycytidine kinase
UTP + Deoxycytidine <=> UDP + H+ + dCMP
  Ara-C kinase, rxn36689; EC 2.7.1.74; dG'0 -1.8 +/- 0.7 kcal/mol (eQuilibrator); MetaCyc DEOXYCYTIDINE-KINASE-RXN, RXN-14100; Rhea 46036, 46037, 46038, 46039; also called 2'-deoxycytidine kinase; NTP:deoxycytidine 5'-phosphotransferase; arabinofuranosylcytosine kinase; deoxycytidine kinase
ADP + H+ + dCMP => dGTP + Deoxycytidine
  Deoxycytidine kinase, rxn38867; EC 2.7.1.74
ATP + Deoxycytidine => H+ + dCMP + dGDP
  Deoxycytidine kinase, rxn38868; EC 2.7.1.74
ATP + Deoxyadenosine <=> ADP + H+ + dAMP
  ATP:deoxyadenosine 5'-phosphotransferase, rxn01508; EC 2.7.1.76; dG'0 -3.8 +/- 1.5 kcal/mol (dGPredictor); KEGG R02089; MetaCyc DEOXYADENOSINE-KINASE-RXN; BiGG DADNK; Rhea 23452, 23453, 23454, 23455; also called deoxyadenosine kinase; purine-deoxyribonucleoside kinase
Nucleoside 5'-phosphate + Deoxynucleoside <=> Deoxynucleoside 5'-phosphate + Nucleoside
  Nucleotide:nucleoside 5'-phosphotransferase, rxn02101; EC 2.7.1.77; KEGG R02934
Deoxynucleoside 5'-phosphate + Nucleoside <=> Deoxynucleoside + Nucleoside 3'-phosphate
  R05304, rxn03616; EC 2.7.1.77; KEGG R05304
Deoxynucleoside + Nucleotide <=> Deoxynucleoside 5'-phosphate + Nucleoside
  nucleotide:nucleoside 5'-phosphotransferase, rxn07242; EC 2.7.1.77; KEGG R07341; not balanced as written (CPDFORMERROR)
Deoxy-Ribonucleosides + Nucleotides <=> Deoxy-Ribonucleoside-Monophosphates + Nucleosides
  nonspecific nucleoside phosphotransferase, rxn20464; EC 2.7.1.77; MetaCyc NUCLEOSIDE-PHOSPHOTRANSFERASE-RXN; also called nucleoside phosphotransferase; nucleotide:3'-deoxynucleoside 5'-phosphotransferase; nucleotide:nucleoside 5'-phosphotransferase; not balanced as written (MI:H:1/O:3/P:1/R:-2|CI:-2)
Deoxy-Ribonucleosides + 3-Prime-Nucleoside-Monophosphates <=> Deoxy-Ribonucleoside-Monophosphates + Nucleosides
  unnamed reaction, rxn45068; EC 2.7.1.77; MetaCyc RXN-17945
ATP + 5'-Dephospho-DNA <=> ADP + 5'-Phospho-DNA
  ATP:5'-dephosphopolynucleotide 5'-phosphotransferase, rxn06503; EC 2.7.1.78; KEGG R03840
ATP + 5-Dephospho-DNA <=> ADP + H+ + 5-Phospho-DNA
  5'-hydroxyl RNA kinase, rxn20602; EC 2.7.1.78; MetaCyc POLYNUCLEOTIDE-5-HYDROXYL-KINASE-RXN; also called 5'-hydroxyl polynucleotide kinase; 5'-hydroxyl polyribonucleotide kinase; ATP:5'-dephosphopolynucleotide 5'-phosphatase; ATP:5'-dephosphopolynucleotide 5'-phosphotransferase
ATP + 5-Dephospho-DNA <=> ADP + H+ + 5-Phospho-DNA
  Polynucleotide 5'-hydroxyl-kinase, rxn28080; EC 2.7.1.78; MetaCyc POLYNUCLEOTIDE-5-HYDROXYL-KINASE-RXN; also called 5'-hydroxyl RNA kinase; 5'-hydroxyl polynucleotide kinase; 5'-hydroxyl polyribonucleotide kinase; ATP:5'-dephosphopolynucleotide 5'-phosphatase; obsolete duplicate of rxn20602
PPi + Glycerol <=> Phosphate + H+ + Glycerol-3-phosphate
  diphosphate:glycerol 1-phosphotransferase, rxn00767; EC 2.7.1.79; dG'0 -0.9 +/- 0.5 kcal/mol (eQuilibrator); KEGG R01044; MetaCyc 2.7.1.79-RXN; also called PPi-glycerol phosphotransferase; Pyrophosphate:glycerol 1-phosphotransferase; diphosphate-glycerol phosphotransferase; pyrophosphate-glycerol phosphotransferase
PPi + Glycerol <=> Phosphate + H+ + Glycerol-3-phosphate
  diphosphate:glycerol 1-phosphotransferase, rxn17678; EC 2.7.1.79; dG'0 -0.9 +/- 0.5 kcal/mol (eQuilibrator); KEGG R01044; MetaCyc 2.7.1.79-RXN; also called PPi-glycerol phosphotransferase; Pyrophosphate:glycerol 1-phosphotransferase; diphosphate-glycerol phosphotransferase; pyrophosphate-glycerol phosphotransferase; obsolete duplicate of rxn00767